Pathway figure: Inducible antioxidant defense regulated by Nrf2/Keap1 and the antioxidant response element
Paper: Phytoagents for Cancer Management: Regulation of Nucleic Acid Oxidation, ROS, and Related Mechanisms. Wai-Leng Lee, et al. Oxid Med Cell Longev. 2013;2013:925804. PMC3886269, F4
Text mining of the figure suggests these Homo sapiens genes: GSS, PRX, KEAP1

Caption: Inducible antioxidant defense regulated by Nrf2/Keap1 and the antioxidant response element. Under normal physiological conditions, the transcription factor Nrf2 is sequestered in the cytosol by Keap1. Keap1 recruits ubiquitin ligase E3 which then ubiquitinates Nrf2 and directs it to the proteasome degradation pathway. The increased level of ROS promotes the dissociation of Nrf2 and Keap1, either via activation of kinases that phosphorylate Nrf2 or by oxidization of key cysteine residues that govern Keap1 activity. The dissociated Nrf2 is then translocated into the nucleus and binds to the antioxidant response element (ARE). ARE-regulated genes are then transcriptionally activated, including a panel of antioxidant enzymes or proteins, such as glutathione synthetase (GSS), glutathione reductase (GR), glutathione peroxidase (GPx), thioredoxin (TRX), thioredoxin reductase (TRR), and peroxiredoxin (PRX). These inducible antioxidant enzymes then provide further ROS clearance capacity and antioxidant defense mechanism to exert a cytoprotective effect.
